EC 2.4.2.60: cysteine-dependent adenosine diphosphate thiazole synthase (BRENDA)
Synonyms: ADP-thiazole synthase, CyPBP37, NCU06110, Thi-4, THI1, Thi4
MetaCyc pathways: thiazole component of thiamine diphosphate biosynthesis III
BRENDA pathways: vitamin B1 metabolism

Protein in Arabidopsis thaliana: THI1 (Q38814) [Garcia 2014, Godoi 2006, Ribeiro 1996]; ecotype Col-0 [Joshi 2020]; studied in [Hanson 2018]
Natural substrates and products in Arabidopsis thaliana: NAD+ + glycine + [ADP-thiazole synthase]-L-cysteine -> nicotinamide + ADP-5-ethyl-4-methylthiazole-2-carboxylate + [ADP-thiazole synthase]-dehydroalanine + 3 H2O [Joshi 2020, Hanson 2018]
Metals and ions in Arabidopsis thaliana: Fe2+ (dependent on) [Joshi 2020]
Function in Arabidopsis thaliana: metabolism (the enzyme synthesizes the thiazole precursor of thiamin) [Joshi 2020]; physiological function (enzyme without active-site Cys is the major enzyme type in developing grains that saves substantial energy during the grain-filling period) [Joshi 2020]
Localisation in Arabidopsis thaliana: chloroplast [Godoi 2006, Ribeiro 1996, Hanson 2018]
Source tissue in Arabidopsis thaliana: flower (high level of expression) [Ribeiro 1996]; leaf (high level of expression in chloroplast-containing parenchymatic cells of leaves) [Ribeiro 1996]; shoot (high level of expression in inflorescence shoots) [Ribeiro 1996]; vascular system (lower level of expression) [Ribeiro 1996]; leaf [Joshi 2020, Hanson 2018]; root [Joshi 2020]; seed (enzyme without active-site Cys is the major enzyme type in developing grains) [Joshi 2020]
Variants in Arabidopsis thaliana: A140V (mutant contains more sulfur-containing cysteines than wild-type, and its conformational stability is affected) [Garcia 2014]; A140V complete loss of activity, leading to disruption of the thiamine biosynthetic route [Godoi 2006]; D33G no significant effect on activity [Godoi 2006]; D41G no significant effect on activity [Godoi 2006]; E222G complete loss of activity, leading to disruption of the thiamine biosynthetic route [Godoi 2006]; G77V complete loss of activity, leading to disruption of the thiamine biosynthetic route [Godoi 2006]; H167F complete loss of activity, leading to disruption of the thiamine biosynthetic route [Godoi 2006]; K128M no significant effect on activity [Godoi 2006]; W80L no significant effect on activity [Godoi 2006]
Subunits in Arabidopsis thaliana: octamer (8 * 36600, calculated) [Garcia 2014]; x * 36664, calculated from amino acid sequence [Hanson 2018]
Molecular weight in Arabidopsis thaliana: 191000 Da (gel filtration, wild-type) [Garcia 2014]; 200000 Da (PAGE) [Garcia 2014]; 203000 Da (gel filtration, mutant A140V) [Garcia 2014]; 241940 Da (mass spectrometry, wild-type) [Garcia 2014]; 242290 Da (mass spectrometry, mutant A140V) [Garcia 2014]
Thermal stability in Arabidopsis thaliana: 56 °C (mutant A140V, beginning of thermal denaturation) [Garcia 2014]; 60 °C (wild-type, beginning of thermal denaturation) [Garcia 2014]
Crystal structure in Arabidopsis thaliana: to 1.6 A resolution, enzyme contains bound 2-carboxylate-4-methyl-5-beta-(ethyl adenosine 5'-diphosphate) thiazole [Godoi 2006]
Cloning in Arabidopsis thaliana: expression in Escherichia coli [Garcia 2014, Godoi 2006]; expressed in Escherichia coli BL21(DE3) CodonPlus cells [Joshi 2020]
Purification in Arabidopsis thaliana: recombinant protein [Garcia 2014]; Ni2+ affinity column chromatography [Joshi 2020]
Names used in Arabidopsis thaliana: THI1 [Garcia 2014, Godoi 2006, Ribeiro 1996]; Thi4 [Joshi 2020, Hanson 2018]

Protein in Saccharomyces cerevisiae: THI4 (P32318) [Jurgenson 2006, Zhang 2016, Chatterjee 2006, Chatterjee 2007, Chatterjee 2011]; studied in [Kowalska 2012, Praekelt 1994]
Natural substrates and products in Saccharomyces cerevisiae: NAD+ + glycine + [ADP-thiazole synthase]-L-cysteine -> nicotinamide + ADP-5-ethyl-4-methylthiazole-2-carboxylate + [ADP-thiazole synthase]-dehydroalanine + 3 H2O [Zhang 2016, Chatterjee 2011]; Thi4 is a suicidal enzyme undergoing only a single turnover [Chatterjee 2011]
Substrates and products in Saccharomyces cerevisiae: mechanism starts with cleavage of the N-glycosyl bond of NAD followed by ring opening, tautomerization and loss of water. Reaction continues with imine formation, tautomerization, sulfide addition and cyclization. Elimination of two water molecules followed by a tautomerization completes the formation of the thiazole moiety [Chatterjee 2006]; NAD+ + glycine + [ADP-thiazole synthase]-L-cysteine -> nicotinamide + ADP-5-ethyl-4-methylthiazole-2-carboxylate + [ADP-thiazole synthase]-dehydroalanine + 3 H2O [Chatterjee 2007]
Cofactors in Saccharomyces cerevisiae: NAD+ [Jurgenson 2006]
Metals and ions in Saccharomyces cerevisiae: Fe2+ (dependent on) [Zhang 2016]; Iron (iron-dependent sulfide transfer reaction from the protein to a reaction intermediate) [Chatterjee 2011]
Function in Saccharomyces cerevisiae: physiological function (an enzyme deletion mutant displays increased sensitivity to oxidative stress and enhanced thiamine diphosphate biosynthesis as compared with the wild-type strain) [Kowalska 2012]; physiological function (protein Thi4 from Saccharomyces cerevisiae fails to catalyze the formation of the thiazole moiety from cysteine (or sulfide), glycine and a variety of C5 carbohydrates. Thi4 also fails to complement an Escherichia coli thiazole biosynthetic mutant ThiF. The ADP adduct of 5-(2-hydroxyethyl)-4-methylthiazole-2-carboxylic acid is present at the active site of Thi4 and the carboxylic acid of the thiazole forms hydrogen bonding and electrostatic interactions with Arg301) [Chatterjee 2006]
Expression in Saccharomyces cerevisiae: up-regulated (expression is induced by to oxidative and osmotic stress) [Kowalska 2012]; expression is completely repressed throughout batch culture by thiamine at a concentration around 1 microM, but high level constitutive expression occurs in thiamine-free medium [Praekelt 1994]; up-regulated (expression is induced when the intracellular concentration of thiamine falls to 20 pmol per 10 million cells) [Praekelt 1994]
Variants in Saccharomyces cerevisiae: C205S (the mutant is catalytic in the presence of exogenous sulfide) [Zhang 2016]; C207A (inactive) [Zhang 2016]; H237N (the mutant only catalyzes the conversion of ADP-ribose to ADP-ribulose) [Zhang 2016]; C204A (mutant catalyzes the release of the nicotinamide moiety from NAD to produce ADP-ribose, which is further converted to ADP-ribulose. In the presence of glycine, mutant catalyzes the formation of an advanced intermediate) [Chatterjee 2007]; H200N (mutant catalyzes the release of the nicotinamide moiety from NAD to produce ADP-ribose, which is further converted to ADP-ribulose. In the presence of glycine, mutant catalyzes the formation of an advanced intermediate) [Chatterjee 2007]; C204A (partially active mutant) [Chatterjee 2011]; H200N (partially active mutant) [Chatterjee 2011]; R301Q (inactive) [Chatterjee 2011]
Crystal structure in Saccharomyces cerevisiae: to 1.8 A resolution. Thi4 exists as an octamer with two monomers in the asymmetric unit. A tightly bound adenosine diphospho-5-(beta-ethyl)-4-methylthiazole-2-carboxylic acid is present at the active site. The Thi4 structure reveals a protein structure with a GR2 domain that binds NAD instead of FAD [Jurgenson 2006]; C205S variant with a bound glycine imine intermediate, hanging drop vapor diffusion method, using 25% (w/v) PEG1500, 0.0125 M succinic acid, 0.044 M sodium dihydrogen phosphate, and 0.044 M glycine, pH 8.5 [Zhang 2016]; structure of mutant C205S with a bound glycine imine intermediate. Comparison with structures of Methanococcus jannaschii and Methanococcus igneus homologues [Zhang 2016]
Cloning in Saccharomyces cerevisiae: expression in Escherichia coli [Jurgenson 2006, Zhang 2016, Chatterjee 2011]
Names used in Saccharomyces cerevisiae: Thi4 [Jurgenson 2006, Zhang 2016, Kowalska 2012, Chatterjee 2011, Praekelt 1994]

Protein in Hordeum vulgare: cultivar Morex [Joshi 2020]; studied in [Hanson 2018]
Natural substrates and products in Hordeum vulgare: NAD+ + glycine + [ADP-thiazole synthase]-L-cysteine -> nicotinamide + ADP-5-ethyl-4-methylthiazole-2-carboxylate + [ADP-thiazole synthase]-dehydroalanine + 3 H2O [Joshi 2020, Hanson 2018]
Metals and ions in Hordeum vulgare: Fe2+ (dependent on) [Joshi 2020]
Function in Hordeum vulgare: metabolism (the enzyme synthesizes the thiazole precursor of thiamin) [Joshi 2020]; physiological function (enzyme without active-site Cys is the major enzyme type in developing grains that saves substantial energy during the grain-filling period) [Joshi 2020]
Localisation in Hordeum vulgare: chloroplast [Hanson 2018]
Source tissue in Hordeum vulgare: leaf [Joshi 2020, Hanson 2018]; root [Joshi 2020]; seed (enzyme without active-site Cys is the major enzyme type in developing grains) [Joshi 2020]
Subunits in Hordeum vulgare: x * 37130, calculated from amino acid sequence [Hanson 2018]
Cloning in Hordeum vulgare: expressed in Escherichia coli BL21(DE3) CodonPlus cells [Joshi 2020]
Purification in Hordeum vulgare: Ni2+ affinity column chromatography [Joshi 2020]
Names used in Hordeum vulgare: Thi4 [Joshi 2020, Hanson 2018]

Protein in Neurospora crassa: P79048 [Akiyama 1996]; NCU06110 (Q1K6I4) [Faou 2004]
Cofactors in Neurospora crassa: NAD+ (protein contains a functional NAD+ binding site) [Faou 2004]
Function in Neurospora crassa: physiological function (enzyme is able to functionally replace Thi4 in yeast thiazole synthesis. CyPBP37 is a substrate of the chaperone activity of its own binding partner cyclophilin CyP41) [Faou 2004]
Expression in Neurospora crassa: presence of thiamine does not suppress expression [Akiyama 1996]; down-regulated (the expression of CyPBP37 is repressed by thiamine but not by thiazole in the growth medium) [Faou 2004]; up-regulated (expression is induced by stress) [Faou 2004]
Localisation in Neurospora crassa: cytosol [Faou 2004]
Source tissue in Neurospora crassa: mycelium [Akiyama 1996]
Subunits in Neurospora crassa: x * 58400, calculated [Akiyama 1996]
Names used in Neurospora crassa: Thi-4 [Akiyama 1996]; CyPBP37 [Faou 2004]; NCU06110 [Faou 2004]

Protein in Avena sativa: studied in [Joshi 2020]
Natural substrates and products in Avena sativa: NAD+ + glycine + [ADP-thiazole synthase]-L-cysteine -> nicotinamide + ADP-5-ethyl-4-methylthiazole-2-carboxylate + [ADP-thiazole synthase]-dehydroalanine + 3 H2O [Joshi 2020]
Metals and ions in Avena sativa: Fe2+ (dependent on) [Joshi 2020]
Function in Avena sativa: metabolism (the enzyme synthesizes the thiazole precursor of thiamin) [Joshi 2020]; physiological function (enzyme without active-site Cys is the major enzyme type in developing grains that saves substantial energy during the grain-filling period) [Joshi 2020]
Source tissue in Avena sativa: leaf [Joshi 2020]; root [Joshi 2020]; seed (enzyme without active-site Cys is the major enzyme type in developing grains) [Joshi 2020]
Cloning in Avena sativa: expressed in Escherichia coli BL21(DE3) CodonPlus cells [Joshi 2020]
Purification in Avena sativa: Ni2+ affinity column chromatography [Joshi 2020]
Names used in Avena sativa: Thi4 [Joshi 2020]

Protein in Triticum aestivum: cultivars Wyalkatchem and Chinese Spring [Joshi 2020]
Natural substrates and products in Triticum aestivum: NAD+ + glycine + [ADP-thiazole synthase]-L-cysteine -> nicotinamide + ADP-5-ethyl-4-methylthiazole-2-carboxylate + [ADP-thiazole synthase]-dehydroalanine + 3 H2O [Joshi 2020]
Metals and ions in Triticum aestivum: Fe2+ (dependent on) [Joshi 2020]
Function in Triticum aestivum: metabolism (the enzyme synthesizes the thiazole precursor of thiamin) [Joshi 2020]; physiological function (enzyme without active-site Cys is the major enzyme type in developing grains that saves substantial energy during the grain-filling period) [Joshi 2020]
Source tissue in Triticum aestivum: leaf [Joshi 2020]; root [Joshi 2020]; seed (enzyme without active-site Cys is the major enzyme type in developing grains) [Joshi 2020]
Cloning in Triticum aestivum: expressed in Escherichia coli BL21(DE3) CodonPlus cells [Joshi 2020]
Purification in Triticum aestivum: Ni2+ affinity column chromatography [Joshi 2020]
Names used in Triticum aestivum: Thi4 [Joshi 2020]

Protein in Caladium bicolor: A0A3G2LN21 (cultivar Tapestry) [Sun 2019]
Natural substrates and products in Caladium bicolor: NAD+ + glycine + [ADP-thiazole synthase]-L-cysteine -> nicotinamide + ADP-5-ethyl-4-methylthiazole-2-carboxylate + [ADP-thiazole synthase]-dehydroalanine + 3 H2O [Sun 2019]
Localisation in Caladium bicolor: chloroplast [Sun 2019]
Source tissue in Caladium bicolor: flower (the enzyme is massively expressed in male flower) [Sun 2019]; leaf [Sun 2019]; not expressed in roots [Sun 2019]; receptacle [Sun 2019]; spathe [Sun 2019]
Names used in Caladium bicolor: Thi4 [Sun 2019]

Protein in Alnus glutinosa: THI1 (Q38709) [Ribeiro 1996]
Function in Alnus glutinosa: physiological function (expression of Thi1 rescues a yeast Thi4 mutant when fused to the yeast Thi4 signal peptide) [Ribeiro 1996]
Localisation in Alnus glutinosa: chloroplast [Ribeiro 1996]
Source tissue in Alnus glutinosa: root nodule (high level expression in actinorhizal nodule, high levels of Thi1 mRNA in the infected cortical cells and in the pericycle of the nodule vascular system) [Ribeiro 1996]; shoot (high level expression in shoot tips) [Ribeiro 1996]
Names used in Alnus glutinosa: THI1 [Ribeiro 1996]

Protein in Methanocaldococcus igneus: studied in [Zhang 2016]
Metals and ions in Methanocaldococcus igneus: Iron [Zhang 2016]
Crystal structure in Methanocaldococcus igneus: structure with bound glycine imine intermediate and iron. The Thi4 orthologs from Methanocaldococcus jannaschii and Methanocaldococcus igneus are structurally similar to Thi4 from Saccharomyces cerevisiae. All active site residues are conserved except for a key cysteine residue, which in Saccharomyces cerevisiae is the source of the thiazole sulfur atom [Zhang 2016]
Cloning in Methanocaldococcus igneus: expression in ERscherichia coli [Zhang 2016]
Names used in Methanocaldococcus igneus: Thi4 [Zhang 2016]

Protein in Methanocaldococcus jannaschii: thi4 (Q58018) [Zhang 2016]
Crystal structure in Methanocaldococcus jannaschii: structure in complex with ADP-ribulose. The Thi4 orthologs from Methanocaldococcus jannaschii and Methanocaldococcus igneus are structurally similar to Thi4 from Saccharomyces cerevisiae. All active site residues are conserved except for a key cysteine residue, which in Saccharomyces cerevisiae is the source of the thiazole sulfur atom [Zhang 2016]
Cloning in Methanocaldococcus jannaschii: expression in ERscherichia coli [Zhang 2016]
Names used in Methanocaldococcus jannaschii: Thi4 [Zhang 2016]

Protein in Saccharomyces cerevisiae ATCC 204508: THI4 (P32318) [Jurgenson 2006, Zhang 2016, Chatterjee 2006]
Substrates and products in Saccharomyces cerevisiae ATCC 204508: mechanism starts with cleavage of the N-glycosyl bond of NAD followed by ring opening, tautomerization and loss of water. Reaction continues with imine formation, tautomerization, sulfide addition and cyclization. Elimination of two water molecules followed by a tautomerization completes the formation of the thiazole moiety [Chatterjee 2006]

Protein in Neurospora crassa DSM 1257: P79048 [Akiyama 1996]; NCU06110 (Q1K6I4) [Faou 2004]

Protein in Elaeis guineensis: studied in [Abidin 2016]
Expression in Elaeis guineensis: expression is induced by osmotic stress, salinity stress and oxidative stress (up-regulated) [Abidin 2016]

Protein in Methanocaldococcus jannaschii DSM 2661: thi4 (Q58018) [Zhang 2016]

Protein in Saccharomyces cerevisiae PMY3: studied in [Praekelt 1994]

References:
[Jurgenson 2006] Jurgenson, C.; Chatterjee, A.; Begley, T.; Ealick, S. Structural insights into the function of the thiamin biosynthetic enzyme Thi4 from Saccharomyces cerevisiae (2006), Biochemistry, 45, 11061-11070 .
[Zhang 2016] Zhang, X.; Eser, B.; Chanani, P.; Begley, T.; Ealick, S. Structural basis for iron-mediated sulfur transfer in archael and yeast thiazole synthases (2016), Biochemistry, 55, 1826-1838 .
[Garcia 2014] Garcia, A.; Dyszy, F.; Munte, C.; Demarco, R.; Beltramini, L.; Oliva, G.; Costa-Filho, A.; Araujo, A. THI1, a protein involved in the biosynthesis of thiamin in Arabidopsis thaliana Structural analysis of THI1(A140V) mutant (2014), Biochim. Biophys. Acta, 1844, 1094-1103 .
[Akiyama 1996] Akiyama, M.; Nakashima, H. Molecular cloning of thi-4, a gene necessary for the biosynthesis of thiamine in Neurospora crassa (1996), Curr. Genet., 30, 62-67 .
[Kowalska 2012] Kowalska, E.; Kujda, M.; Wolak, N.; Kozik, A. Altered expression and activities of enzymes involved in thiamine diphosphate biosynthesis in Saccharomyces cerevisiae under oxidative and osmotic stress (2012), FEMS Yeast Res., 12, 534-546 .
[Chatterjee 2006] Chatterjee, A.; Jurgenson, C.; Schroeder, F.; Ealick, S.; Begley, T. Thiamin biosynthesis in eukaryotes Characterization of the enzyme-bound product of thiazole synthase from Saccharomyces cerevisiae and its implications in thiazole biosynthesis (2006), J. Am. Chem. Soc., 128, 7158-7159 .
[Chatterjee 2007] Chatterjee, A.; Jurgenson, C.; Schroeder, F.; Ealick, S.; Begley, T. Biosynthesis of thiamin thiazole in eukaryotes Conversion of NAD to an advanced intermediate (2007), J. Am. Chem. Soc., 129, 2914-2922 .
[Godoi 2006] Godoi, P.; Galhardo, R.; Luche, D.; Van Sluys, M.; Menck, C.; Oliva, G. Structure of the thiazole biosynthetic enzyme THI1 from Arabidopsis thaliana (2006), J. Biol. Chem., 281, 30957-30966 .
[Faou 2004] Faou, P.; Tropschug, M. Neurospora crassa CyPBP37 A cytosolic stress protein that is able to replace yeast Thi4p function in the synthesis of vitamin B 1 (2004), J. Mol. Biol., 344, 1147-1157 .
[Abidin 2016] Abidin, A.; Yee, W.; Rahman, N.; Idris, Z.; Yusof, Z. Osmotic, oxidative and salinity stresses upregulate the expressions of Thiamine (vitamin B1) biosynthesis genes (THIC and THI1/THI4) in oil palm (Elaeis guineensis) (2016), J. Oil Palm Res., 28, 308-319 .
[Chatterjee 2011] Chatterjee, A.; Abeydeera, N.; Bale, S.; Pai, P.; Dorrestein, P.; Russell, D.; Ealick, S.; Begley, T. Saccharomyces cerevisiae THI4p is a suicide thiamine thiazole synthase (2011), Nature, 478, 542-546 .
[Ribeiro 1996] Ribeiro, A.; Praekelt, U.; Akkermans, A.; Meacock, P.; Van Kammen, A.; Bisseling, T.; Pawlowski, K. Identification of agthi1, whose product is involved in biosynthesis of the thiamine precursor thiazole, in actinorhizal nodules of Alnus glutinosa (1996), Plant J., 10, 361-368 .
[Praekelt 1994] Praekelt, U.; Byrne, K.; Meacock, P. Regulation of THI4(MOL1), a thiamine-biosynthetic gene of Saccharomyces cerevisiae (1994), Yeast, 10, 481-490 .
[Joshi 2020] Joshi, J.; Beaudoin, G.; Patterson, J.; García-García, J.; Belisle, C.; Chang, L.; Li, L.; Duncan, O.; Millar, A.; Hanson, A. Bioinformatic and experimental evidence for suicidal and catalytic plant THI4s (2020), Biochem. J., 477, 2055-2069 .
[Sun 2019] Sun, J.; Sigler, C.; Beaudoin, G.; Joshi, J.; Patterson, J.; Cho, K.; Ralat, M.; Gregory, J.; Clark, D.; Deng, Z.; Colquhoun, T.; Hanson, A. Parts-prospecting for a high-efficiency thiamin thiazole biosynthesis pathway (2019), Plant Physiol., 179, 958-968 .
[Hanson 2018] Hanson, A.; Amthor, J.; Sun, J.; Niehaus, T.; Gregory, J.I.; Bruner, S.; Ding, Y. Redesigning thiamin synthesis Prospects and potential payoffs (2018), Plant Sci., 273, 92-99 .